Reaction: ATP + D-Xylulose <-> ADP + D-Xylulose 1-phosphate (SABIO-RK)
MetaNetX Reaction: MNXR131041

Homo sapiens: ketohexokinase (EC 2.7.1.3).
  - ATP + D-Xylulose => D-Xylulose 1-phosphate + ADP; rate law Michaelis-Menten; recombinant; pH 7, 25 °C; concentration(ATP) 0.005 M, Km(D-Xylulose) 0.00044 ± 7e-05 M, kcat 7.6 ± 0.17 s^-1
Homo sapiens: ketohexokinase (EC 2.7.1.3), KHK (P50053). Source: Properties of normal and mutant recombinant human ketohexokinases and implications for the pathogenesis of essential fructosuria (PMID 12941785).
  - D-Xylulose + ATP => ADP + D-Xylulose 1-phosphate; rate law Michaelis-Menten; recombinant; pH 7, 25 °C; Km(D-Xylulose) 0.001 ± 5e-05 M, concentration(ATP) 0.005 M, kcat 11.1 ± 0.17 s^-1
Rattus norvegicus: ketohexokinase (EC 2.7.1.3), Khk (Q02974). Source: Purification and properties of rat liver fructokinase (PMID 6029444).
  - ATP + D-Xylulose => ADP + D-Xylulose 1-phosphate; tissue liver; rate law Michaelis-Menten; pH 7.5, 25 °C; Vmax 0.0001 mol s^-1 g^-1, Km(D-Xylulose) 0.0046 M, concentration(D-Xylulose) 0.0005 to 0.025 M, concentration(ATP) 0.015 M